Causal activity model. Organism: Danio rerio.

1. activity of igf1 [mutant phenotype: PMID 35966057]
   is causally upstream of or within regulation of lipid metabolic process [mutant phenotype: PMID 35966057]

Gene products: igf1

Model: Regulation of lipid metabolic process enabled by igf1 Drer